BCORL1 (BCL6 corepressor-like 1)
Signalling relations curated in SPIKE. Organism: Homo sapiens.

Upstream: ATM regulates (effect not stated) BCORL1 by phosphorylation [Matsuoka 2007, PMID 17525332]
Interacts with: BRCA1 (IP) [PMID 17697391]